dpl-1 in regulation of cell cycle progression
GO-CAM causal activity model. Organism: Caenorhabditis elegans.
Gene products: cdk-2, dpl-1

Activities:
1. DNA-binding transcription factor activity, RNA polymerase II-specific, enabled by dpl-1 [biological aspect of ancestor: GO_REF:0000033]
   input: cdk-2 [PMID 21177963, PMID 29695611]
   part of: negative regulation of G1/S transition of mitotic cell cycle [PMID 29695611]